Organism: Homo sapiens
Source: PhosphoSitePlus regulatory sites

Modified sites with a known effect (3):
- S53 phosphorylation: EGTVLDDsRARGKPM | domain FKBP_C | function: intracellular localization | PMID 12361709
- S131 phosphorylation: VAQMREHsSLGHADL | function: molecular association, regulation | protein binding: HSP90A (induced) | PMID 12361709
- S132 phosphorylation: AQMREHSsLGHADLD | function: molecular association, regulation | protein binding: HSP90A (induced) | PMID 12361709

Protein: AIP (AHR interacting HSP90 co-chaperone)
Protein type: Nuclear receptor co-regulator; Transcription, coactivator/corepressor
UniProt: O00170
